# Heme <=> Catalase
KEGG reaction R00313

## Equation
Heme <=> Catalase

## Compounds
Heme (C00032, C34H32FeN4O4)
Catalase (C05784)

## Pathways
Porphyrin metabolism (map00860)
